S,S'-(2-(dimethylamino)-1,3-propanediyl)thiosulfuric acid ester
Danio rerio, Comparative Toxicogenomics Database, MeSH C049599

S,S'-(2-(dimethylamino)-1,3-propanediyl)thiosulfuric acid ester results in increased expression of mRNA:
- casp6a, col2a1a, ptch2, shha (PMID 35933024)

S,S'-(2-(dimethylamino)-1,3-propanediyl)thiosulfuric acid ester results in increased activity of protein:
- cat, sod1 (PMID 35933024)

Effects on cell and tissue processes:
- S,S'-(2-(dimethylamino)-1,3-propanediyl)thiosulfuric acid ester results in decreased notochord development, in Notochord (PMID 35933024)
- S,S'-(2-(dimethylamino)-1,3-propanediyl)thiosulfuric acid ester results in increased positive regulation of apoptotic process, in Notochord (PMID 35933024)
